brd2b (ZFIN:ZDB-GENE-070220-1)
Organism: Danio rerio
Type: Gene Ontology causal activity model

Annotated activities:
- brd2b acts causally upstream of or within thrombocyte differentiation [PMID 25010335]